Organism: Homo sapiens
Location: Cell membrane; Single-pass type I membrane protein
General function: Involved in calcium ion binding
Specific function: Potential calcium-dependent cell-adhesion protein. May be involved in the establishment and maintenance of specific neuronal connections in the brain
Domains: Cadherin (PF00028), Cadherin_2 (PF08266)

Associated metabolites:
Calcium

Gene Ontology:
Component: cell part; membrane; plasma membrane
Function: ion binding; cation binding; metal ion binding; binding; calcium ion binding
Process: cellular process; cell adhesion; cell-cell adhesion; homophilic cell adhesion

References:
PMID 12975309, PMID 9628581, PMID 9199196, PMID 10380929

Protein: Protocadherin gamma-A12 (gene PCDHGA12, UniProt O60330, HMDBP07921, locus 5q31); also called Cadherin-21, Fibroblast cadherin-3, PCDH-gamma-A12